Reaction: Pail345p hs 18 2 20 4 + H2O = Pail45p hs 18 2 20 4 + phosphate
Not balanced or not checked.

The same reaction in each source database:
- BiGG: Phosphate + Pail45p hs 18 2 20 4[c] = H2O H2O + Pail345p hs 18 2 20 4[c]

Names: PI345P3P 18 2 20 4

Source identifiers: BiGG PI345P3P_18_2_20_4
MetaNetX MNXR102675
